clstn1 (ZFIN:ZDB-GENE-040426-1064)
GO-CAM causal activity model. Organism: Danio rerio.

Annotated activities:
- clstn1 acts causally upstream of or within regulation of collateral sprouting [mutant phenotype: PMID 25009257]
- clstn1 acts causally upstream of or within homophilic cell-cell adhesion [direct assay: PMID 25463516]
- clstn1 acts causally upstream of or within axon arborization [mutant phenotype: PMID 28473757]
- clstn1 acts causally upstream of or within endocytic recycling [mutant phenotype: PMID 25009257]
- clstn1 acts causally upstream of or within establishment or maintenance of microtubule cytoskeleton polarity [mutant phenotype: PMID 28473757]
- clstn1 acts causally upstream of or within axonal transport [mutant phenotype: PMID 28473757]